Pathway figure: KEGG pathway (hsa04720; llong-term potentiation—Homo sapiens) involving EP300 and CREBBP
Paper: Chr21 protein–protein interactions: enrichment in proteins involved in intellectual disability, autism, and late-onset Alzheimer’s disease. Julia Viard, et al. Life Sci Alliance. 2022 Dec;5(12):e202101205. PMC9348576, SF5
Candidate Homo sapiens genes, from OCR of the figure and alias matching: GRIN1, GRIN2A, GRIN2B, GRIN2C, GRIN2D, GRIN3A, GRIN3B, GRM1, GRM2, GRM3, GRM4, GRM5, GRM6, GRM7, GRM8, CA1, PRRT2, PRKCA, PRKCB, PRKCD, PRKCE, PRKCG, PRKCH, PRKCI, PRKCQ, PRKCZ, PRKD3, HSPG2, PLCE1, PLCZ1, PLCB1, PLCB2, PLCB3, PLCB4, PLCD1, PLCD3, PLCD4, PLCG1, PLCG2, CAMK2G, KRAS, HRAS, NRAS, PRKAR1A, PRKAR1B, PRKAR2A, PRKAR2B, PRKACA, PRKACB, PRKACG, RASSF5, RAP1A, RABGEF1, TERF2IP, RAP1B, ZHX2, ARAF, BRAF, RAF1, MAPK1, MAPK3, MAPK11, MAPK12, MAPK13, MAPK14, MAPK8, MAPK9, MAPK10, TYRO3, CAMK4, CREB1, CREB3, CREB5, CREB3L1, CREB3L2, CREB3L3, CREB3L4, CREM, ATF1, ATF2, CREBBP, EIF4E, OPN1LW, PAG1, PCBP4

Caption: Hippocampal long-term potentiation (LTP), a long-lasting increase in synaptic efficacy, is the molecular basis for learning and memory. The convergence of these pathways, illustrated here, at the level of the CREB/CRE transcriptional pathway may increase expression of a family of genes required for late-phase LTP (L-LTP). (Lynch MA (2004) long-term potentiation and memory; Physiol Rev 84: 87–136) (Blitzer RD, Iyengar R, Landau EM (2005); Postsynaptic signaling networks: Cellular cogwheels underlying long-term plasticity; Biol Psychiatry 57: 113–119).
